# Shinsentaitsuko
KEGG drug D10523

[Properties]
Component: Japanese angelica root, Cinnamon bark, Rhubarb, Peony root, Scrophularia root, Angelica dahurica root, Sesame oil, Yellow beewax

[Efficacy]
Anti-inflammatory (topical), Antipruritic, Wound healing

[Classification]
Risk category of Japanese OTC drugs > Second-class OTC drugs > TCM formulas > Shinsentaitsuko
Traditional Chinese Medicine in Japan > Formulas > Other formulas > Formulas for external use

[Cross-references]
PubChem: 254741485
